Argininosuccinate lyase (asl, UniProt Q7SY44)

Organism: not recorded

Reactions catalysed
Argininosuccinic acid => Fumaric acid + L-Arginine